Transport systems of one family in the Transporter Classification Database (Oxidoreduction-driven transporters).

F420H2 dehydroxygenase, FpoABCFDHIJKLMNO (Fpo = F420:phenazine oxidoreductase) (Welte and Deppenmeier 2013). Found in both Euryarchaota and Bathyarchaeota (Evans et al. 2015).
Example: FpoABCDHIJKLMNO + FpoF of Methanosarcina mazei [Archaea]
Substrates: hydron
Proteins: fpoH (Q8PU59) - F(420)H(2) dehydrogenase subunit H - Methanosarcina mazei (strain ATCC BAA-159 / DSM 3647 / Goe1 / Go1 / JCM 11833 / OCM 88) (Methanosarcina frisia) - 8 TMS - Cell membrane / Multi-pass membrane protein; fpoF (Q9P9F1) - F(420)H(2) dehydrogenase subunit F - Methanosarcina mazei (strain ATCC BAA-159 / DSM 3647 / Goe1 / Go1 / JCM 11833 / OCM 88) (Methanosarcina frisia) - Mitochondrion inner membrane / Multi-pass membrane protein; fpoO (Q9P9F2) - F(420)H(2) dehydrogenase subunit O - Methanosarcina mazei (strain ATCC BAA-159 / DSM 3647 / Goe1 / Go1 / JCM 11833 / OCM 88) (Methanosarcina frisia) - Cell membrane / Multi-pass membrane protein; fpoN (Q9P9F3) - F(420)H(2) dehydrogenase subunit N - Methanosarcina mazei (strain ATCC BAA-159 / DSM 3647 / Goe1 / Go1 / JCM 11833 / OCM 88) (Methanosarcina frisia) - 13 TMS - Cell membrane / Multi-pass membrane protein; fpoM (Q9P9F4) - F(420)H(2) dehydrogenase subunit M - Methanosarcina mazei (strain ATCC BAA-159 / DSM 3647 / Goe1 / Go1 / JCM 11833 / OCM 88) (Methanosarcina frisia) - 15 TMS - Cell membrane / Multi-pass membrane protein; fpoL (Q9P9F5) - F(420)H(2) dehydrogenase subunit L - Methanosarcina mazei (strain ATCC BAA-159 / DSM 3647 / Goe1 / Go1 / JCM 11833 / OCM 88) (Methanosarcina frisia) - 18 TMS - Cell membrane / Multi-pass membrane protein; fpoK (Q9P9F6) - F(420)H(2) dehydrogenase subunit K - Methanosarcina mazei (strain ATCC BAA-159 / DSM 3647 / Goe1 / Go1 / JCM 11833 / OCM 88) (Methanosarcina frisia) - 3 TMS; fpoJ (Q9P9F7) - F(420)H(2) dehydrogenase subunit J - Methanosarcina mazei (strain ATCC BAA-159 / DSM 3647 / Goe1 / Go1 / JCM 11833 / OCM 88) (Methanosarcina frisia) - 5 TMS - Cell membrane / Multi-pass membrane protein; fpoI (Q9P9F8) - F(420)H(2) dehydrogenase subunit I - Methanosarcina mazei (strain ATCC BAA-159 / DSM 3647 / Goe1 / Go1 / JCM 11833 / OCM 88) (Methanosarcina frisia) - Cell membrane / Multi-pass membrane protein; fpoD (Q9P9G0) - F(420)H(2) dehydrogenase subunit D - Methanosarcina mazei (strain ATCC BAA-159 / DSM 3647 / Goe1 / Go1 / JCM 11833 / OCM 88) (Methanosarcina frisia) - Cell membrane / Multi-pass membrane protein; fpoC (Q9P9G1) - F(420)H(2) dehydrogenase subunit C - Methanosarcina mazei (strain ATCC BAA-159 / DSM 3647 / Goe1 / Go1 / JCM 11833 / OCM 88) (Methanosarcina frisia); fpoB (Q9P9G2) - F(420)H(2) dehydrogenase subunit B - Methanosarcina mazei (strain ATCC BAA-159 / DSM 3647 / Goe1 / Go1 / JCM 11833 / OCM 88) (Methanosarcina frisia) - Cell membrane / Multi-pass membrane protein; fpoA (Q9P9G3) - F(420)H(2) dehydrogenase subunit A - Methanosarcina mazei (strain ATCC BAA-159 / DSM 3647 / Goe1 / Go1 / JCM 11833 / OCM 88) (Methanosarcina frisia) - 3 TMS - Cell membrane / Multi-pass membrane protein
PMIDs: 10751389, 12125824

Uncharacterized Coenzyme F420 hydrogenase complex with 11 or 12 subunits.
Example: UP of 11 subunits of Candidatus Odinarchaeota archaeon
Substrates: proton
Proteins: OLS18212 - OLS18212.1 F(420)H(2) dehydrogenase subunit H - Candidatus Odinarchaeota archaeon LCB_4 - 8 TMS; OLS18239 - OLS18239.1 F(420)H(2) dehydrogenase subunit N - Candidatus Odinarchaeota archaeon LCB_4 - 15 TMS; OLS18238 - OLS18238.1 F(420)H(2) dehydrogenase subunit M - Candidatus Odinarchaeota archaeon LCB_4 - 14 TMS; OLS18237 - OLS18237.1 F(420)H(2) dehydrogenase subunit L - Candidatus Odinarchaeota archaeon LCB_4 - 17 TMS; OLS18236 - OLS18236.1 Na(+)/H(+) antiporter subunit C - Candidatus Odinarchaeota archaeon LCB_4 - 3 TMS; OLS18234 - OLS18234.1 hypothetical protein OdinLCB4_14730 - Candidatus Odinarchaeota archaeon LCB_4 - 3 TMS; OLS18211 - OLS18211.1 NADH-quinone oxidoreductase subunit I - Candidatus Odinarchaeota archaeon LCB_4; OLS18213 - OLS18213.1 Formate hydrogenlyase subunit 5 precursor - Candidatus Odinarchaeota archaeon LCB_4; OLS18214 - OLS18214.1 putative membrane-bound hydrogenase subunit mbhJ - Candidatus Odinarchaeota archaeon LCB_4; OLS18215 - OLS18215.1 NAD(P)H-quinone oxidoreductase subunit 3, chloroplastic - Candidatus Odinarchaeota archaeon LCB_4 - 3 TMS; OLS18108 - OLS18108.1 Coenzyme F420 hydrogenase subunit beta - Candidatus Odinarchaeota archaeon LCB_4 - 1 TMS

Name of this entry: The H+-translocating F420H2 Dehydrogenase (F420H2DH) Family (TC 3.D.9).